Target: STK17A
Organism: Homo sapiens
Identifier: Q9UEE5
Protein name: Serine/threonine-protein kinase 17A

Regulation collected from pathway and interaction resources:
- AR (Androgen receptor) regulates transcription of STK17A [HTRIdb; PMID 20610535]
- FOXP3 (Forkhead box protein P3) regulates transcription of STK17A [HTRIdb; PMID 20554955]
- hsa-miR-411 targets the mRNA of STK17A [miRTarBase; PMID 31746360]
- Binding partners, no direction known: STK17A [HINT, HPRD; PMID 35608370, 9786912]

Intercellular roles and location: intracellular, receptor